Reaction: NAD(P) + l-delta1-pyrroline_5-carboxylate + H2O = NAD(P)H + L-glutamate
Not balanced or not checked.
Compounds:
- NAD(P) (MNXM137; metacycM:NAD-P-OR-NOP), C21H25N7O14P2*, charge -1, SMILES [*]O[C@@H]1[C@H](O)[C@@H](COP(=O)([O-])OP(=O)([O-])OC[C@H]2O[C@@H]([N+]3=CC=CC(C(N)=O)=C3)[C@H](O)[C@@H]2O)O[C@H]1N1C=NC2=C(N)N=CN=C21
- l-delta1-pyrroline_5-carboxylate (MNXM527748; seedM:cpd29656)
- H2O (WATER; mnx:WATER), H2O, charge 0, SMILES [H]O[H]
- NAD(P)H (MNXM162231; metacycM:NADH-P-OR-NOP), C21H26N7O14P2*, charge -2, SMILES [*]O[C@@H]1[C@H](O)[C@@H](COP(=O)([O-])OP(=O)([O-])OC[C@H]2O[C@@H](N3C=CCC(C(N)=O)=C3)[C@H](O)[C@@H]2O)O[C@H]1N1C=NC2=C1N=CN=C2N
- L-glutamate (MNXM741173; chebi:29985), C5H8NO4, charge -1, SMILES [NH3+][C@@H](CCC(=O)[O-])C(=O)[O-]

The same reaction in each source database:
- ModelSEED: H2O + NAD-P-OR-NOP + l-delta1-pyrroline_5-carboxylate = L-Glutamate + H+ + NADH-P-OR-NOP

Names: RXNQT-4140.c
EC numbers: 1.5.1.12 (Transferred entry: 1.2.1.88)
Source identifiers: ModelSEED rxn28900
MetaNetX MNXR178599
